SynGO synapse annotation of Palm
GO-CAM causal activity model. Organism: Rattus norvegicus.
Rationale: Figure 1a: Immunocytochemical staining of cultured hippocampal neurons reveals that paralemmin-1 (PALM) is localized in patches along the plasma membrane. It is also detected in dendritic filopodia at 10 days in vitro (DIV 10) and spines in mature neurons (DIV26). Figure 1b,c: Hippocampal neurons were cotransfected at DIV 5 with RFP and either GFP, GFP-paralemmin-S, the short variant of paralemmin-1 lacking sequences encoded by exon 8 (GFP-PALM-S) or GFP-paralemmin-L, the long variant containing sequences encoded by exon 8 (GFP-PALM-L). Quantification of the number of filopodia/100 μm shows that expression of both paralemmin-1 splice variants increase filopodia number. Figure 1d,e: Quantification of the number of filopodia/100 μm shows paralemmin-1 knockdown diminishes the number of filopodia formed, and these effects can be rescued upon expression PALM Res. Figure 2: Long-term expression of paralemmin-1 induces spine maturation. Figure 3: paralemmin-1 splice variants increase GluR1 accumulation in dendritic spines. Figure 8: Activity-induced changes in dendritic protrusions are modulated by paralemmin-1.. Experimental description: M&M: "Primary Neuronal Culture Preparation, Transfection, Treatments, and Immunocytochemistry - Neuronal cultures were prepared from hippocampal embryonic day 18/19 rats. ... For endogenous paralemmin-1 detection, rabbit anti-paralemmin-1 sera 2 and 10 were used (Kutzleb et al., 1998)."
Gene products: Palm

Annotated activities:
1. activity of Palm [RNAi, cell-based assay, confocal microscopy, immunodetection assay, over expression analysis: PMID 18287537]
   part of: regulation of postsynapse assembly (occurs in glutamatergic synapse (part of hippocampal formation)) [PMID 18287537]